OR11L1 (Homo sapiens): relations recorded in Comparative Toxicogenomics Database
This database curates links between chemicals and genes. Its gene-to-gene pairs are inferred by rule, often only because both genes are linked to the same chemical, so the cited papers may not show a direct effect.

OR11L1 is affected by CGP 52608 [PMID 28238834]; aflatoxin B1 [PMID 30157460]; arsenite(3-) [PMID 23974009]; benzo[a]pyrene [PMID 27901495]; cadmium atom [PMID 35301059]; sodium arsenite [PMID 25879800].
OR11L1 is in a complex with RORA.